MNXR199617: reaction in the MetaNetX namespace

Reaction: FADH2 + 2 H(+) + crotonobetainyl-CoA = FAD + 4-(trimethylamino)butanoyl-CoA
Mass and charge balanced.
EC numbers: 1.3.8

The same reaction in each source database:
- MetaCyc RXN-22885: gamma-butyrobetainyl-CoA + FAD + H+ => crotonobetainyl-CoA + FADH2
